Reaction: 3-O-{alpha-D-GlcNAc-[(1->4)-beta-D-GlcA-(1->4)-alpha-D-GlcNAc](n)-(1->4)-beta-D-GlcA-(1->3)-beta-D-Gal-(1->3)-beta-D-Gal-(1->4)-beta-D-Xyl}-L-seryl-[protein] (MNXM1088818) + UDP-alpha-D-glucuronate (MNXM1104890) = 3-O-{[(1->4)-beta-D-GlcA-(1->4)-alpha-D-GlcNAc](n+1)-(1->4)-beta-D-GlcA-(1->3)-beta-D-Gal-(1->3)-beta-D-Gal-(1->4)-beta-D-Xyl}-L-seryl-[protein] (MNXM1088884) + UDP (MNXM1102128)
Not balanced or not checked.
Compounds:
- 3-O-{alpha-D-GlcNAc-[(1->4)-beta-D-GlcA-(1->4)-alpha-D-GlcNAc](n)-(1->4)-beta-D-GlcA-(1->3)-beta-D-Gal-(1->3)-beta-D-Gal-(1->4)-beta-D-Xyl}-L-seryl-[protein] (MNXM1088818; rheaP:12623)
- UDP-alpha-D-glucuronate (MNXM1104890; chebi:58052), C15H19N2O18P2, charge -3, SMILES O=C1C=CN([C@@H]2O[C@H](COP(=O)([O-])OP(=O)([O-])O[C@H]3O[C@H](C(=O)[O-])[C@@H](O)[C@H](O)[C@H]3O)[C@@H](O)[C@H]2O)C(=O)N1
- 3-O-{[(1->4)-beta-D-GlcA-(1->4)-alpha-D-GlcNAc](n+1)-(1->4)-beta-D-GlcA-(1->3)-beta-D-Gal-(1->3)-beta-D-Gal-(1->4)-beta-D-Xyl}-L-seryl-[protein] (MNXM1088884; rheaP:14295)
- UDP (MNXM1102128; chebi:58223), C9H11N2O12P2, charge -3, SMILES O=C1C=CN([C@@H]2O[C@H](COP(=O)([O-])OP(=O)([O-])[O-])[C@@H](O)[C@H]2O)C(=O)N1

The same reaction in each source database:
- Rhea: 3-O-{alpha-D-GlcNAc-[(1->4)-beta-D-GlcA-(1->4)-alpha-D-GlcNAc](n)-(1->4)-beta-D-GlcA-(1->3)-beta-D-Gal-(1->3)-beta-D-Gal-(1->4)-beta-D-Xyl}-L-seryl-[protein] + UDP-alpha-D-glucuronate = 3-O-{[(1->4)-beta-D-GlcA-(1->4)-alpha-D-GlcNAc](n+1)-(1->4)-beta-D-GlcA-(1->3)-beta-D-Gal-(1->3)-beta-D-Gal-(1->4)-beta-D-Xyl}-L-seryl-[protein] + UDP + H(+)

Names: N-acetylglucosaminyl-proteoglycan 4-beta-glucuronosyltransferase
EC numbers: 2.4.1.225 (N-acetylglucosaminyl-proteoglycan 4-beta-glucuronosyltransferase)
Source identifiers: Rhea 20908
MetaNetX MNXR166113
